Relations of Homo sapiens CNP in HumanCyc, through Pathway Commons
Pathway Commons derived these pairs by rule from the database's reactions. Any PMIDs belong to those reactions, and may not test the pair.

CNP controls consumption of 2',3'-cyclic nucleotide.
CNP controls production of nucleoside 2'-phosphate.